L-arabinose degradation via L-ribulose in Salmonella paratyphi A (strain AKU_12601)

Class: Carbohydrate degradation

Sub-pathway: D-xylulose 5-phosphate from L-arabinose (bacterial route)
Step 1 of 3: L-arabinose isomerase, gene araA (SSPA0100), UniProt B5BL43, EC 5.3.1.4
  beta-L-arabinopyranose = L-ribulose [RHEA:14821]
  Cofactors: Mn(2+)
  Function: Catalyzes the conversion of L-arabinose to L-ribulose.
  Evidence for the pathway: by sequence model
Step 2 of 3: Ribulokinase, gene araB (SSPA0101), UniProt B5BL44, EC 2.7.1.16
  D-ribulose + ATP = D-ribulose 5-phosphate + ADP + H(+) [RHEA:17601]
  L-ribulose + ATP = L-ribulose 5-phosphate + ADP + H(+) [RHEA:22072]
  Evidence for the pathway: by sequence model
